One subsystem of Escherichia coli str. B substr. BL21(DE3) (BioModels MODEL2408040002), a genome-scale metabolic model of Escherichia coli: 13 reactions and 15 genes.
The model assigns no subsystems; reactions are grouped by the KEGG pathway of their KEGG reaction, so a group may be only a fragment of its pathway.

reaction | equation | compartment | EC | gene rule | PMID
Malic enzyme (NAD) | L-Malate + NAD+ -> CO2 + NADH + Pyruvate | cytosol | 1.1.1.38, 1.1.1.39 | maeA [ECD_01437] | -
L-alanine transaminase | 2-Oxoglutarate + L-Alanine <-> L-Glutamate + Pyruvate | cytosol | 2.6.1.2 | alaA [ECD_02215] or alaC [ECD_02289] | -
Aspartate transaminase | 2-Oxoglutarate + L-Aspartate <-> L-Glutamate + Oxaloacetate | cytosol | 2.6.1.1 | aspC [ECD_00932] or tyrB [ECD_03926] | -
Phosphoenolpyruvate carboxykinase | ATP + Oxaloacetate -> ADP + CO2 + Phosphoenolpyruvate | cytosol | 4.1.1.49 | pck [ECD_03255] | -
Phosphoenolpyruvate carboxylase | CO2 + H2O + Phosphoenolpyruvate -> H+ + Oxaloacetate + Phosphate | cytosol | 4.1.1.31 | ppc [ECD_03841] | -
Malate dehydrogenase | L-Malate + NAD+ <-> H+ + NADH + Oxaloacetate | cytosol | 1.1.1.299, 1.1.1.37 | mdh [ECD_03096] | -
Fructose-bisphosphate aldolase | D-Fructose 1,6-bisphosphate <-> Dihydroxyacetone phosphate + Glyceraldehyde 3-phosphate | cytosol | 4.1.2.13 | fbaA [ECD_02756] or fbaB [ECD_02025] | -
Sedoheptulose 1,7-bisphosphate D-glyceraldehyde-3-phosphate-lyase | Sedoheptulose 1,7-bisphosphate <-> Dihydroxyacetone phosphate + D-Erythrose 4-phosphate | cytosol | 4.1.2.-, 4.1.2.13 | fbaA [ECD_02756] | -
Triose-phosphate isomerase | Dihydroxyacetone phosphate <-> Glyceraldehyde 3-phosphate | cytosol | 5.3.1.1 | tpiA [ECD_03804] | -
Glyceraldehyde-3-phosphate dehydrogenase | Glyceraldehyde 3-phosphate + NAD+ + Phosphate <-> 3-Phospho-D-glyceroyl phosphate + H+ + NADH | cytosol | 1.2.1.12, 1.2.1.59 | gapA [ECD_01748] | -
Phosphoglycerate kinase | 3-Phospho-D-glycerate + ATP <-> 3-Phospho-D-glyceroyl phosphate + ADP | cytosol | 2.7.2.3 | pgk [ECD_02757] | -
Ribulose 5-phosphate 3-epimerase | D-Ribulose 5-phosphate <-> D-Xylulose 5-phosphate | cytosol | 5.1.3.1 | rpe [ECD_03238] | -
Malic enzyme (NADP) | L-Malate + NADP+ -> CO2 + NADPH + Pyruvate | cytosol | 1.1.1.40 | maeB [ECD_02354] | -

Genes: pck, maeA, alaA, alaC, aspC, tyrB, fbaA, fbaB, pgk, rpe, mdh, ppc, gapA, maeB, tpiA

Subsystem: Carbon fixation in photosynthetic organisms